Phytoene biosynthesis in Capsicum annuum (Capsicum pepper)

Class: Carotenoid biosynthesis

Sub-pathway: all-trans-phytoene from geranylgeranyl diphosphate
Step 1 of 1: Bifunctional 15-cis-phytoene synthase, chromoplastic, gene PSY1, UniProt P37272, EC 2.5.1.32
  2 (2E,6E,10E)-geranylgeranyl diphosphate => 15-cis-phytoene + 2 diphosphate [RHEA:34475] PMID:16578835
  2 (2E,6E,10E)-geranylgeranyl diphosphate => (1R,2R,3R)-prephytoene diphosphate + diphosphate [RHEA:22296] PMID:16578835
  (1R,2R,3R)-prephytoene diphosphate => 15-cis-phytoene + diphosphate [RHEA:34479] PMID:16578835
  Cofactors: Mn(2+)
  Regulation: Inhibited by inorganic pyrophosphate and hydroxyphenylglyoxal.
  Location: Plastid, chromoplast stroma
  Evidence for the pathway: curator inference
